CCIN (Homo sapiens): relations recorded in Comparative Toxicogenomics Database

CCIN is affected by 2,3,7,8-tetrachlorodibenzodioxine [PMID 26159488]; Glyphosate [PMID 28711546]; cyclophosphamide [PMID 17475930]; endosulfan [PMID 26159488].